alpha-ketoadipic acid
Mus musculus, Comparative Toxicogenomics Database, MeSH C001918

Interactions in context:
- LEPR affects the abundance of alpha-ketoadipic acid (PMID 20567778)
